The Pathway Less Traveled: Moving from Candidate Genes to Candidate Pathways in the Analysis of Genome-Wide Data from Large Scale Pharmacogenetic Association Studies
The Pathway Less Traveled: Moving from Candidate Genes to Candidate Pathways in the Analysis of Genome-Wide Data from Large Scale Pharmacogenetic Association Studies. R.A. Wilke, et al. Curr Pharmacogenomics Person Med. 2008;6(3):150-159. PMC2676730, F5

Current knowledge is summarized regarding the eicosanoid signaling network, based upon data available in one of the larger publicly available pathway databases (the Kyoto Encyclopedia of Genes and Genomes; KEGG). Several different classes of lipid-derived signaling molecules are represented within this network. They include prostaglandins, prostacyclin, thromboxane, hydroperoxyeicosatetraenoic acids, leukotrienes, hydroxyeicosatetraenoic acids, and epoxyeicosatrienoic acids. Prostaglandins are 20-carbon unsaturated carboxylic acids containing a cyclopentane ring. Prostaglandin (PG) synthesis can be summarized as follows. AA is converted to PGG by a cylcooxygenase, and then to PGH by a peroxidase. Both endoperoxides (PGG and PGH) are chemically unstable. In most tissues, they are subsequently converted to two hydroxyl ketones (PGD and PGE), interrelated by the activity of tissue isomerases. In some tissues, a specific hydroxyl ketone, PGE2, can be further converted to the PGFα prostaglandin series (1,3-diols) by a 9-keto reductase. PGA, PGB, PGC are lab artifacts. Prostacyclin (PGI2) and thromboxane (TXA2) are also synthesized from an endoperoxide, PGH2, via prostacyclin synthase and thromboxane synthase respectively. The relative balance of each is highly tissue specific. While both PGI2 and TXA2 are biologically active, both are rapidly inactivated to stable compounds (6-keto PGF 1α and TXB2). Leukotrienes are synthesized through a different branch within this network. At the “decisions point,” AA is oxidized to a series of hydroperoxyeicosatetraenoic acids or HPETEs (5-HPETE and 12-HPETE). HPETEs are unstable (analogous to PGG and PGH), and further metabolized by a variety of enzymes to form the leukotrienes [Hines and McCarver, 2006]. Through the combined activity of 5-lipoxygenase (ALOX-5) and 5-lipoxygenase activating protein (FLAP), AA is converted to an unstable intermediate called leukotriene A4 (LTA4). LTA4 is subsequently converted to a series of cysteinyl leukotrienes by a glutathione S-transferase (LTC4), a γ-glutamyl transpeptidase (LTD4), and a dipeptidase (LTE4). In general, these cysteinyl leukotrienes induce relaxation of vascular smooth muscle and constriction of bronchiolar smooth muscle. They have also been shown to alter endothelial function, immune function and vascular permeability.

Candidate Homo sapiens genes, from OCR of the figure and alias matching: PGD, PGF, DIO1
